Key differentially expressed genes (DEGs) contributing to salinity tolerance in the tolerant genotype (Pl 561363) after 48 h of salt stress exposure
A comparative transcriptomic analysis provides insights into molecular mechanisms driving salt tolerance in soybean. Rajat Pruthi, et al. Sci Rep. 2025;15(NA). PMC12397409, F8

Key differentially expressed genes (DEGs) contributing to salinity tolerance in the tolerant genotype (Pl 561363) after 48 h of salt stress exposure. This figure is based on the functional roles of these DEGs based on the literature on Arabidopsis and soybean. Key genes include CHX20a (Cation/H+ Antiporter 20) for enhanced Na+ uptake, PM H+-ATPase for establishing an H+ gradient across the plasma membrane to promote K+ uptake via HAK5 to maintain ionic homeostasis, and genes in the ABA signaling pathway such as PYL (Pyrabactin Resistance-Like), PP2C (Protein Phosphatsae 2 C) family, and SnRK2 kinase OSTl/SnRK2.6, that regulate stomatal closure by regulating KUP6 (K+ Uptake Permease 6) and SLAC1 (Slow Anion Channel-Associated 1). Additionally, ethylene signaling pathway genes, including ERF1 (Ethylene-responsive transcription factor 1B), RD29B (Desiccation-responsive protein 29B), ATOSM34 (Osmotin 34), and SRO4, were significantly upregulated, along with ERF98 (Ethylene-responsive transcription factor 098), which enhances salinity tolerance through increased production of the antioxidant ascorbinc acid. Red arrows indicate upregulation of the respective gene
